Sterigmatocystin
Sus scrofa, Comparative Toxicogenomics Database, MeSH D013241

Sterigmatocystin results in increased expression of mRNA:
- CYP1A1 (PMID 20929267)
